Possible Homo sapiens genes, matched automatically to the figure's text: PTEN, PDK1, AKT1, TSC1, TSC2

Caption: The PI3K pathway and FDA-approved, or fast-track designation-granted PI3K inhibitors. The PI3K pathway is activated by receptor tyrosine kinase (TRK) stimulation, which recruits PI3K to the cell membrane and induces PIP2 phosphorylation to PIP3, promoting AKT activation by PDK1. Activation of mTORC is led by AKT-induced inhibition of the TSC1/2 complex. PTEN serves as a negative regulator by functioning as a PIP3 phosphatase and converting PIP3 to PIP2. mTOR complexes regulate both upstream and downstream of AKT. mTORC2 promotes AKT activation from upstream of the pathway; AKT inhibits TSC1/2 complexes, which inhibit its downstream target mTORC1 complex. (Figure created in BioRender.com)
Paper: New Emerging Therapies Targeting PI3K/AKT/mTOR/PTEN Pathway in Hormonal Receptor-Positive and HER2-Negative Breast Cancer—Current State and Molecular Pathology Perspective. Liu Liu, et al. Cancers (Basel). 2025 Jan;17(1). PMC11718791, F1
Pathway figure: PI3K pathway and FDA-approved, or fast-track designation-granted PI3K inhibitors
